Nogales2020 - Genome-scale metabolic network of Pseudomonas putida (iJN1462) (BioModels BIOMD0000001093): Pyrimidine metabolism
Organism: Pseudomonas putida
48 reactions and 36 genes.
The model assigns no subsystems; reactions are grouped by the KEGG pathway of their KEGG reaction, so a group may be only a fragment of its pathway.

1. Carbamoyl-phosphate synthase (glutamine-hydrolysing), EC 6.3.5.5
   2 ATP + L-Glutamine + H2O + Bicarbonate => 2 ADP + Carbamoyl phosphate + L-Glutamate + 2 H+ + Phosphate  (cytosol)
   Genes: carB and carA

2. Aspartate carbamoyltransferase, EC 2.1.3.2
   L-Aspartate + Carbamoyl phosphate => N-Carbamoyl-L-aspartate + H+ + Phosphate  (cytosol)
   Genes: pyrB and pyrC'

3. Dihydroorotase, EC 3.5.2.3
   (S)-Dihydroorotate + H2O <=> N-Carbamoyl-L-aspartate + H+  (cytosol)
   Genes: pyrC

4. Cytidylate kinase (CMP), EC 2.7.4.25, 2.7.4.14
   ATP + CMP <=> ADP + CDP  (cytosol)
   Genes: cmk

5. Nucleoside-diphosphate kinase (ATP:CDP), EC 2.7.4.6
   ATP + CDP <=> ADP + CTP  (cytosol)
   Genes: ndk or adk

6. Nucleoside-triphosphatase (CTP), EC 3.6.1.5, 3.6.1.15
   CTP + H2O => CDP + H+ + Phosphate  (cytosol)
   Genes: rsgA

7. Ribonucleoside-diphosphate reductase (CDP), EC 1.17.4.1
   CDP + Reduced thioredoxin => DCDP + H2O + Oxidized thioredoxin  (cytosol)
   Genes: ((nrdB and nrdA) and trxA) or ((nrdB and nrdA) and trx) or ((nrdB and nrdA) and trxC)

8. Cytidylate kinase (dCMP), EC 2.7.4.13, 2.7.4.14, 2.7.4.25
   ATP + DCMP <=> ADP + DCDP  (cytosol)
   Genes: cmk

9. Nucleoside-diphosphate kinase (ATP:dCDP), EC 2.7.4.6
   ATP + DCDP <=> ADP + DCTP  (cytosol)
   Genes: ndk or adk

10. Nucleoside triphosphate pyrophosphorylase (dctp), EC 3.6.1.9, 3.6.1.12, 3.6.1.65
   DCTP + H2O => DCMP + H+ + Diphosphate  (cytosol)
   Genes: mazG

11. 5'-nucleotidase (dCMP), EC 3.1.3.5, 3.1.3.89
   DCMP + H2O => Deoxycytidine + Phosphate  (cytosol)
   Genes: surE

12. DCTP deaminase, EC 3.5.4.13
   DCTP + H2O + H+ => DUTP + Ammonium  (cytosol)
   Genes: dcd

13. Nucleoside-diphosphate kinase (ATP:dUDP), EC 2.7.4.6
   ATP + DUDP <=> ADP + DUTP  (cytosol)
   Genes: ndk or adk

14. DUTP diphosphatase, EC 3.6.1.-, 3.6.1.23, 3.6.1.9
   DUTP + H2O => DUMP + H+ + Diphosphate  (cytosol)
   Genes: dut

15. 5'-nucleotidase (dUMP), EC 3.1.3.5, 3.1.3.89
   DUMP + H2O => Deoxyuridine + Phosphate  (cytosol)
   Genes: surE

16. Thymidylate synthase, EC 2.1.1.45
   DUMP + 5,10-Methylenetetrahydrofolate => 7,8-Dihydrofolate + DTMP  (cytosol)
   Genes: thyA

17. 5'-nucleotidase (dTMP), EC 3.1.3.35, 3.1.3.89, 3.1.3.5
   DTMP + H2O => Phosphate + Thymidine  (cytosol)
   Genes: surE

18. DTMP kinase, EC 2.7.4.13, 2.7.4.12, 2.7.4.9
   ATP + DTMP <=> ADP + DTDP  (cytosol)

19. Nucleoside-diphosphate kinase (ATP:dTDP), EC 2.7.4.6
   ATP + DTDP <=> ADP + DTTP  (cytosol)
   Genes: ndk or adk

20. Uridylate kinase (dUMP), EC 2.7.4.13, 2.7.4.4, 2.7.4.9
   ATP + DUMP <=> ADP + DUDP  (cytosol)
   Genes: pyrH

21. Thioredoxin reductase (NADPH), EC 1.8.1.9, 1.6.4.5
   H+ + Nicotinamide adenine dinucleotide phosphate - reduced + Oxidized thioredoxin => Nicotinamide adenine dinucleotide phosphate + Reduced thioredoxin  (cytosol)
   Genes: (trxA and (trxB and trxB)) or trx or (trxB and trxC)

22. Ribonucleoside-diphosphate reductase (UDP), EC 1.17.4.1
   Reduced thioredoxin + UDP => DUDP + H2O + Oxidized thioredoxin  (cytosol)
   Genes: ((nrdB and nrdA) and trxA) or ((nrdB and nrdA) and trx) or ((nrdB and nrdA) and trxC)

23. Nucleoside triphosphate pyrophosphorylase (ctp), EC 3.6.1.8, 3.6.1.9, 3.6.1.65
   CTP + H2O => CMP + H+ + Diphosphate  (cytosol)
   Genes: mazG

24. DCTP deaminase, EC 3.5.4.13
   CTP + H2O + H+ => Ammonium + UTP  (cytosol)
   Genes: dcd

25. CTP synthase (glutamine), EC 6.3.4.2
   ATP + L-Glutamine + H2O + UTP => ADP + CTP + L-Glutamate + 2 H+ + Phosphate  (cytosol)
   Genes: pyrG

26. Nucleoside-diphosphate kinase (ATP:UDP), EC 2.7.4.6
   ATP + UDP <=> ADP + UTP  (cytosol)
   Genes: ndk or adk

27. Nucleoside triphosphate pyrophosphorylase (utp), EC 3.6.1.8, 3.6.1.9
   H2O + UTP => H+ + Diphosphate + UMP  (cytosol)
   Genes: mazG or maf

28. 5'-nucleotidase (UMP), EC 3.1.3.5
   H2O + UMP => Phosphate + Uridine  (cytosol)
   Genes: surE

29. Pyrimidine-nucleoside phosphorylase (uracil), EC 2.4.2.3, 2.4.2.2
   Phosphate + Uridine <=> Alpha-D-Ribose 1-phosphate + Uracil  (cytosol)

30. Uracil phosphoribosyltransferase, EC 2.4.2.9
   5-Phospho-alpha-D-ribose 1-diphosphate + Uracil => Diphosphate + UMP  (cytosol)
   Genes: upp or pyrR

31. UMP kinase, EC 2.7.4.4, 2.7.4.22, 2.7.4.14
   ATP + UMP <=> ADP + UDP  (cytosol)
   Genes: cmk or pyrH

32. Dihydrouracil dehydrogenase (NADP), EC 1.3.1.2
   5,6-dihydrouracil + Nicotinamide adenine dinucleotide phosphate <=> H+ + Nicotinamide adenine dinucleotide phosphate - reduced + Uracil  (cytosol)
   Genes: pydA and pydX

33. Uridine hydrolase, EC 3.2.2.3
   H2O + Uridine => D-Ribose + Uracil  (cytosol)
   Genes: Nuh

34. CTP synthase  NH3, EC 6.3.4.2
   ATP + Ammonium + UTP => ADP + CTP + 2 H+ + Phosphate  (cytosol)
   Genes: pyrG

35. Fumarate dependent DHORD, EC 1.3.98.1
   (S)-Dihydroorotate + Fumarate => Orotate + Succinate  (cytosol)
   Genes: pyrD

36. Orotate phosphoribosyltransferase, EC 2.4.2.10
   Orotidine 5'-phosphate + Diphosphate <=> Orotate + 5-Phospho-alpha-D-ribose 1-diphosphate  (cytosol)
   Genes: pyrE

37. Dihydropyrimidinase (5,6-dihydrouracil), EC 3.5.2.2
   5,6-dihydrouracil + H2O => N-Carbamoyl-beta-alanine + H+  (cytosol)
   Genes: pydB

38. B-ureidopropionase, EC 3.5.1.6
   N-Carbamoyl-beta-alanine + H2O + 2 H+ => Beta-Alanine + CO2 + Ammonium  (cytosol)
   Genes: PP_0614 or hyuC

39. 5-Methylcytosine aminohydrolase, EC 3.5.4.1
   5-Methylcytosine + H2O + H+ => Ammonium + Thymine  (cytosol)
   Genes: codA

40. 5'-nucleotidase (dUMP), EC 3.1.3.5, 3.1.3.89
   DUMP + H2O => Deoxyuridine + Phosphate  (periplasm)
   Genes: ushA

41. 5'-nucleotidase (UMP), EC 3.1.3.5
   H2O + UMP => Phosphate + Uridine  (periplasm)
   Genes: ushA

42. 5'-nucleotidase (dCMP), EC 3.1.3.5, 3.1.3.89
   DCMP + H2O => Deoxycytidine + Phosphate  (periplasm)
   Genes: ushA

43. 5'-nucleotidase (CMP), EC 3.1.3.5, 3.1.3.91
   CMP + H2O => Cytidine + Phosphate  (cytosol)
   Genes: surE

44. Cytidine hydrolase, EC 3.2.2.3, 3.2.2.8
   Cytidine + H2O => Cytosine + D-Ribose  (cytosol)
   Genes: Nuh

45. Cytosine deaminase, EC 3.5.4.1
   Cytosine + H2O + H+ => Ammonium + Uracil  (cytosol)
   Genes: codA

46. 5'-nucleotidase (CMP), EC 3.1.3.5, 3.1.3.91
   CMP + H2O => Cytidine + Phosphate  (periplasm)
   Genes: ushA

47. 5'-nucleotidase (dTMP), EC 3.1.3.35, 3.1.3.89, 3.1.3.5
   DTMP + H2O => Phosphate + Thymidine  (periplasm)
   Genes: ushA

48. Orotidine-5'-phosphate decarboxylase, EC 4.1.1.23
   H+ + Orotidine 5'-phosphate => CO2 + UMP  (cytosol)
   Genes: pyrF

Genes: pyrB, pyrC', carB, carA, codA, pyrG, Nuh, cmk, pyrD, pyrC, pydB, ndk, adk, surE, ushA, rsgA, mazG, maf, pyrF, pyrE, nrdB, nrdA, trxA, trx, trxC, thyA, trxB, pyrH, PP_0614, hyuC, upp, pyrR, dcd, pydA, pydX, dut